PAI3 (SGD:S000004786)
Organism: Saccharomyces cerevisiae S288C
Type: Gene Ontology causal activity model

Annotated activities:
- PAI3 has endopeptidase inhibitor activity [PMID 17145748]
- PAI3 acts in protein catabolic process in the vacuole [PMID 2037077]
Other statements:
- PAI3 (located in cytoplasm) [PMID 14562095]
- PAI3 (located in nucleus) [PMID 14562095]